Rab7 (MGI:MGI:105068)
Organism: Mus musculus
Type: Gene Ontology causal activity model

Annotated activities:
- Rab7 acts causally upstream of or within intracellular protein transport [PMID 11042173]
- Rab7 has protein binding; input Srpx [PMID 19368996]
- Rab7 has protein binding; input Rilp [PMID 22275436]
- Rab7 has protein binding; input Mreg [PMID 22275436]
Other statements:
- Rab7 (located in Golgi apparatus) [PMID 11042173]
- Rab7 (located in cytoplasm) [PMID 18656450]
- Rab7 (located in endosome) [PMID 26582200]
- Rab7 (located in late endosome (part of cerebellum; part of granule cell)) [PMID 15588329]
- Rab7 (located in late endosome) [PMID 24760869]
- Rab7 (located in late endosome) [PMID 35353806]
- Rab7 (located in lysosome) [PMID 15078902]